Automatic matches of the figure's words to Homo sapiens gene names (unchecked): APC, LCK, ITK, VAV1, PLCG1, LAT, IRF4, CD4

Caption: Interleukin-2-inducible T cell kinase plays a central role in the signal transduction of the T cell receptor. By binding of the MHC to the TCR, the kinase Lck (lymphocyte-specific protein tyrosine kinase) becomes activated with the help of Zn2+. Lck binds to protein Zap-70 (zeta-chain-associated protein kinase 70) which leads to the phosphorylation of LAT (linker for activation of T cells) and SLP-76 (SRC-homology-2-domain-containing leukocyte protein of 76 kDa). Upon binding of ITK to PIP3 (phosphatidylinositol-3,4,5-triphosphate) via its PH domain, ITK is recruited to the LAT/SLP-76-signalling complex. ITK interacts with SLP-76 and LAT at its SH2 and SH3 domains and gets phosphorylated on the tyrosine residue Y511 and Y180. The LAT/SLP-76 complex can also function as an accumulation platform for complex proteins like VAV1 (vav guanine nucleotide exchange factor 1) and Nck (non-catalytic region of tyrosine kinase). ITK becomes activated which results in the phosphorylation of PLCγ1 (phospholipase Cγ1) and the generation of IP3 (inositol-1,4,5-triphosphate) and DAG (diacylglycerol), which activates the PKC (protein kinase C). Finally, a Ca2+ influx within the cell can be observed. Through this signalling pathway, ITK can control the nuclear translocation of transcription factors AP-1 (activator protein 1) via Erk (extracellular-signal-regulated kinase), NFAT (nuclear factor of activated T cells), IRF4 (Interferon Regulatory Factor 4) and NF-κb (nuclear factor ‘kappa-light-chain-enhancer’ of activated B-cells) as well as the subsequent expression of various genes, e.g., IL-2, IL-9 and IL-17A
Paper: Role of the IL-2 inducible tyrosine kinase ITK and its inhibitors in disease pathogenesis. Kristina S. Lechner, et al. J Mol Med (Berl). 2020;98(10):1385-1395. PMC7524833, F1
Pathway figure: Interleukin-2-inducible T cell kinase plays a central role in the signal transduction of the T cell receptor
